Organism: Homo sapiens
Location: Nucleus; Cytoplasm
General function: Involved in DNA binding
Specific function: Heparin-binding protein, with mitogenic activity for fibroblasts. Acts as a transcriptional repressor
Domains: PWWP (PF00855)

Associated metabolites
Heparin

References
PMID 15489334, PMID 16710414, PMID 19608861, PMID 18669648, PMID 19690332, PMID 18691976, PMID 19369195, PMID 15302935, PMID 17081983, PMID 18187866, PMID 18088087, PMID 19413330, PMID 16964243, PMID 17487921, PMID 17287340, PMID 18318008, PMID 16083285, PMID 19367720, PMID 16807684, PMID 7929202, PMID 11751870, PMID 17974029, PMID 18331345, PMID 17270212, PMID 15491618

Protein: Hepatoma-derived growth factor (gene HDGF, UniProt P51858, HMDBP10733, locus 1q21-q23); also called HDGF, HMG-1L2, High mobility group protein 1-like 2